Organism: Escherichia coli K-12 MG1655
General function: transmembrane transport

## Gene Ontology
Function: cellular response to DNA damage stimulus; integral component of membrane; plasma membrane; transmembrane transport

Protein: Inner membrane protein YibH (yibH, b3597, UniProt P0AFV0)